4-chlorobenzoate:CoA ligase
KEGG reaction R03932

Equation
ATP + 4-Chlorobenzoate + CoA <=> AMP + Diphosphate + 4-Chlorobenzoyl-CoA

Compounds
  ATP (C00002, C10H16N5O13P3)
  CoA (C00010, C21H36N7O16P3S)
  Diphosphate (C00013, H4P2O7)
  AMP (C00020, C10H14N5O7P)
  4-Chlorobenzoate (C02370, C7H5ClO2)
  4-Chlorobenzoyl-CoA (C06387, C28H39ClN7O17P3S)

Substrate-product pairs
  CoA / 4-Chlorobenzoyl-CoA (RC00004)
  4-Chlorobenzoate / 4-Chlorobenzoyl-CoA (RC00174)

Pathways
  Fluorobenzoate degradation (map00364)
  Metabolic pathways (map01100)
  Microbial metabolism in diverse environments (map01120)

Enzymes
  4-chlorobenzoate---CoA ligase (EC 6.2.1.33)

Orthologs
  4-chlorobenzoate-CoA ligase (fcbA, K14417)

Cross-references
  RHEA: 23223
